clavulanate biosynthesis

Source: MetaCyc pathway diagram

Identifier: PWY-5679

Processes:
1. arg + D-glyceraldehyde 3-phosphate => L-N2-(2-carboxyethyl)arginine + phosphate + 2 H+
   catalysed by: CeaS
2. L-N2-(2-carboxyethyl)arginine + ATP => AMP + diphosphate + deoxyamidinoproclavaminate
   catalysed by: Bls (inhibited by deoxyamidinoproclavaminate, diphosphate)
3. O2 + 2-oxoglutarate + deoxyamidinoproclavaminate => CO2 + amidinoproclavaminate + succinate
   catalysed by: Cas
4. H2O + amidinoproclavaminate => urea + proclavaminate
   catalysed by: Pah
5. 2-oxoglutarate + O2 + proclavaminate => dihydroclavaminate + CO2 + succinate + H2O
   catalysed by: Cas
6. dihydroclavaminate + O2 + 2-oxoglutarate => succinate + clavaminate + H2O + CO2
   catalysed by: Cas
7. clavaminate => clavaldehyde
8. clavaldehyde + NADPH + H+ <=> NADP+ + clavulanate
   catalysed by: Cad
